MNXR130570: reaction in the MetaNetX namespace

Reaction: Benzyloxycarbonyl-Leu-Arg + coumarin 120 = Benzyloxycarbonyl-Leu-Arg-7-amino-4-methylcoumarin + H2O
Not balanced or not checked.
EC numbers: 3.4; 3.4.22

The same reaction in each source database:
- SABIO-RK 11525: H2O + Benzyloxycarbonyl-Leu-Arg-7-amino-4-methylcoumarin = NH2Mec + Benzyloxycarbonyl-Leu-Arg
